Organism: Desulfitobacterium hafniense (strain DSM 10664 / DCB-2)

Member: 2-succinyl-5-enolpyruvyl-6-hydroxy-3-cyclohexene-1-carboxylate synthase, gene menD (Dhaf_0470), UniProt B8FTY8, EC 2.2.1.9
  isochorismate + 2-oxoglutarate + H(+) = 5-enolpyruvoyl-6-hydroxy-2-succinyl-cyclohex-3-ene-1-carboxylate + CO2 [RHEA:25593]
  Cofactors: Mg(2+), Mn(2+), thiamine diphosphate
  Function: Catalyzes the thiamine diphosphate-dependent decarboxylation of 2-oxoglutarate and the subsequent addition of the resulting succinic semialdehyde-thiamine pyrophosphate anion to isochorismate to yield 2-succinyl-5-enolpyruvyl-6-hydroxy-3-cyclohexene-1-carboxylate (SEPHCHC).
  Evidence for the pathway: by sequence model

Pathway: menaquinone biosynthesis (quinol/quinone metabolism) in Desulfitobacterium hafniense (strain DSM 10664 / DCB-2).
